7-cyano-7-deazaguanine biosynthesis in Pseudomonas putida (strain GB-1)

Class: Purine metabolism

Member: 7-cyano-7-deazaguanine synthase, gene queC (PputGB1_4192), UniProt B0KTI3, EC 6.3.4.20
  7-carboxy-7-carbaguanine + NH4(+) + 2 ATP => 7-cyano-7-carbaguanine + 2 AMP + 2 diphosphate + 2 H(+) [RHEA:27982]
  7-carboxy-7-carbaguanine + ATP + H(+) => 7-carboxyadenylyl-7-carbaguanine + diphosphate [RHEA:85175]
  7-carboxyadenylyl-7-carbaguanine + NH4(+) => 7-amido-7-carbaguanine + AMP + 2 H(+) [RHEA:85179]
  7-amido-7-carbaguanine + ATP => 7-iminomethyladenylyl-7-carbaguanine + diphosphate [RHEA:85183]
  7-iminomethyladenylyl-7-carbaguanine => 7-cyano-7-carbaguanine + AMP + H(+) [RHEA:85187]
  Cofactors: Zn(2+)
  Evidence for the pathway: by sequence model
